Caption: Figure 1. Possible immunological functions of granzyme B-secreting B cells. B cell-derived granzyme B (GrB) in the context of interleukin-21 (IL-21) stimulation and B-cell receptor (BCR)-engagement may mediate the following functions. (A) The direct, specific and MHC-independent recognition of antigens may stimulate cytotoxic or B cells with antiviral properties, particularly during the early phases of infections. (B) The leakage of GrB in the cytoplasm may result in the apoptotic demise of autoreactive B cells. (C) B cells may acquire a regulatory phenotype, involving GrB expression, that results in suppressive effects on other immune cells.
Paper: Why do human B cells secrete granzyme B? Insights into a novel B-cell differentiation pathway. Magdalena Hagn, et al. Oncoimmunology. 2012 Nov 1;1(8):1368-1375. PMC3518509, F1
Pathway figure: Why do human B cells secrete granzyme B? Insights into a novel B-cell differentiation pathway
